Organism: Gallus gallus
Source: Phospho.ELM

Substrates and sites (2):
- MYL9 (myosin, light chain 9, regulatory): T19 KTTKKRPQRATSNVFAMFDQS; S20 TTKKRPQRATSNVFAMFDQSQ; PMID 3198618, 3080987
- MYLPF (myosin light chain, phosphorylatable, fast skeletal muscle): S15 KAKRRAAEGSSNVFSMFDQTQ; PMID 1956339

Kinase or kinase group: MLCK group
